Functional roles, each with the reactions it catalyses.

Fumarate hydratase class I (EC 4.2.1.2)
  L-Malate <=> H2O + Fumarate (rxn00799)
Fumarate hydratase class I, aerobic (EC 4.2.1.2)
  L-Malate <=> H2O + Fumarate (rxn00799)
Fumarate hydratase class I, anaerobic (EC 4.2.1.2)
  L-Malate <=> H2O + Fumarate (rxn00799)
Fumarate hydratase class II (EC 4.2.1.2)
  L-Malate <=> H2O + Fumarate (rxn00799)
Fumarate reductase subunit C
  Fumarate + FADH2 => FAD + Succinate (rxn00288)
  Fumarate + Menaquinol 8 => Succinate + Menaquinone 8 (rxn08527)
  Fumarate + 2-Demethylmenaquinol 8 <=> Succinate + 2-Demethylmenaquinone 8 (rxn08528)
  Succinate + Ubiquinone-8 => Fumarate + Ubiquinol-8 (rxn09272)
Fumarate reductase subunit D
  Fumarate + FADH2 => FAD + Succinate (rxn00288)
  Fumarate + Menaquinol 8 => Succinate + Menaquinone 8 (rxn08527)
  Fumarate + 2-Demethylmenaquinol 8 <=> Succinate + 2-Demethylmenaquinone 8 (rxn08528)
  Succinate + Ubiquinone-8 => Fumarate + Ubiquinol-8 (rxn09272)
C4-dicarboxylate transporter DcuC (TC 2.A.61.1.1)
  H+ [outside] + Fumarate [outside] <=> H+ [inside] + Fumarate [inside] (rxn05561)
  Succinate [outside] + H+ [outside] <=> Succinate [inside] + H+ [inside] (rxn05654)
C4-dicarboxylate transporter DcuA
  L-Aspartate [outside] + 3 H+ [outside] <=> L-Aspartate [inside] + 3 H+ [inside] (rxn10155)
  Succinate [outside] + 3 H+ [outside] <=> Succinate [inside] + 3 H+ [inside] (rxn10157)
C4-dicarboxylate transporter DcuB
  L-Aspartate [outside] + 3 H+ [outside] <=> L-Aspartate [inside] + 3 H+ [inside] (rxn10155)
  Succinate [outside] + 3 H+ [outside] <=> Succinate [inside] + 3 H+ [inside] (rxn10157)
Aspartate ammonia-lyase (EC 4.3.1.1)
  L-Aspartate <=> NH3 + Fumarate (rxn00347)

The SEED subsystem above is Fumarate respiration and methabolism.
Class: Experimental Subsystems > Central carbohydrate metabolism